Receptor: Oprm1
Organism: Mus musculus
Protein name: Mu-type opioid receptor

Ligands in cell-cell communication lists:
1. Penk (Proenkephalin-A): listed by Baccin 2020, Cain 2020, CellChatDB v2, ConnectomeDB2025, LIANA mouse consensus, NeuronChatDB, NicheNet v1, OmniPath ligrecextra, Skelly 2018; OPIOID signalling; secreted signaling; KEGG: mmu04080; Neuropeptide; inferred from the human pair; stimulation; secreted ligand; curators' verdict: not expressed; PMID 9689128, 9686407, 15082510
2. Pomc (Pro-opiomelanocortin): listed by Baccin 2020, Cain 2020, CellChatDB v2, CellTalkDB, ConnectomeDB2025, LIANA mouse consensus, NicheNet v1, OmniPath ligrecextra, Skelly 2018; OPIOID signalling; secreted signaling; KEGG: mmu04080; inferred from the human pair; stimulation; secreted ligand; curators' verdict: not expressed; PMID 15464143, 39009835, 36638794
3. Pdyn (Proenkephalin-B): listed by Baccin 2020, Cain 2020, CellChatDB v2, ConnectomeDB2025, LIANA mouse consensus, NeuronChatDB, NicheNet v1, Skelly 2018; OPIOID signalling; secreted signaling; KEGG: mmu04080; Neuropeptide; inferred from the human pair; secreted ligand; curators' verdict: not expressed; PMID 9689128, 9686407
4. Calm1 (Calmodulin-1): listed by Cain 2020, CellTalkDB, NicheNet v1, OmniPath ligrecextra; predicted; PMID 16446067, 11457825, 11457836
5. Gnai2 (Guanine nucleotide-binding protein G(i) subunit alpha-2): listed by Cain 2020, LIANA mouse consensus, OmniPath ligrecextra, Skelly 2018; PMID 12068084
6. Cxcl12 (Stromal cell-derived factor 1): listed by CellTalkDB, NicheNet v1; predicted; PMID 17049756
7. A2ANF0: listed by OmniPath ligrecextra; stimulation; PMID 9686407, 9689128
8. Agt (Angiotensinogen): listed by NicheNet v1; predicted
9. Anxa1 (Annexin A1): listed by NicheNet v1; predicted
10. Apln (Apelin): listed by NicheNet v1; predicted
11. App (Amyloid-beta precursor protein): listed by NicheNet v1; predicted
12. Arf1 (ADP-ribosylation factor 1): listed by NicheNet v1; predicted
13. C3 (Complement C3): listed by NicheNet v1; predicted
14. Ccl19 (C-C motif chemokine 19): listed by NicheNet v1; predicted
15. Ccl20 (C-C motif chemokine 20): listed by NicheNet v1; predicted
16. Ccl21a (C-C motif chemokine 21a): listed by NicheNet v1; predicted
17. Ccl25 (C-C motif chemokine 25): listed by NicheNet v1; predicted
18. Ccl28 (C-C motif chemokine 28): listed by NicheNet v1; predicted
19. Ccl5 (C-C motif chemokine 5): listed by NicheNet v1; predicted
20. Cort (Cortistatin): listed by NicheNet v1; predicted
21. Cxcl1 (Growth-regulated alpha protein): listed by NicheNet v1; predicted
22. Cxcl10 (C-X-C motif chemokine 10): listed by NicheNet v1; predicted
23. Cxcl11 (C-X-C motif chemokine 11): listed by NicheNet v1; predicted
24. Cxcl13 (C-X-C motif chemokine 13): listed by NicheNet v1; predicted
25. Cxcl16 (C-X-C motif chemokine 16): listed by NicheNet v1; predicted
26. Cxcl2 (C-X-C motif chemokine 2): listed by NicheNet v1; predicted
27. Cxcl5 (C-X-C motif chemokine 5): listed by NicheNet v1; predicted
28. Cxcl9 (C-X-C motif chemokine 9): listed by NicheNet v1; predicted
29. Gal (Galanin peptides): listed by NicheNet v1; predicted
30. Gm13306: listed by NicheNet v1; predicted
31. Hc: listed by NicheNet v1; predicted
32. Hebp1 (Heme-binding protein 1): listed by NicheNet v1; predicted
33. Insl5 (Insulin-like peptide INSL5): listed by NicheNet v1; predicted
34. Kng1 (Kininogen-1): listed by NicheNet v1; predicted
35. Nms (Neuromedin-S): listed by NicheNet v1; predicted
36. Nmu (Neuromedin-U): listed by NicheNet v1; predicted
37. Npb (Neuropeptide B): listed by NicheNet v1; predicted
38. Npw: listed by NicheNet v1; predicted
39. Npy (Pro-neuropeptide Y): listed by NicheNet v1; predicted
40. Pf4 (Platelet factor 4): listed by NicheNet v1; predicted
41. Pmch (Pro-MCH): listed by NicheNet v1; predicted
42. Pnoc (Prepronociceptin): listed by NicheNet v1; predicted
43. Ppbp: listed by NicheNet v1; predicted
44. Ppy (Pancreatic polypeptide prohormone): listed by NicheNet v1; predicted
45. Pyy (Peptide YY): listed by NicheNet v1; predicted
46. Rln3 (Relaxin-3): listed by NicheNet v1; predicted
47. Saa1 (Serum amyloid A-1 protein): listed by NicheNet v1; predicted
48. Sst (Somatostatin): listed by NicheNet v1; predicted
49. b-Endorphin (made or released through Pomc): listed by CellChatDB v2; OPIOID signalling; non-protein signaling; PMID 29934561, 34724150